Pathway figure: Dissecting Phaseolus vulgaris Innate Immune System against Colletotrichum lindemuthianum Infection
Paper: Dissecting Phaseolus vulgaris Innate Immune System against Colletotrichum lindemuthianum Infection. Paula Rodrigues Oblessuc, et al. PLoS One. 2012;7(8):e43161. PMC3422333, F6

Caption: The proposed model represents key molecular components and metabolic processes known to be involved in plant-pathogen interactions based on KEGG, for which bean orthologs have been identified in our EST collection with significant statistical support (p≤0.05). Gene Ontology (GO) categories and Enzyme Codes (EC) inside boxes are differentially represented in the bean EST libraries (arrowheads pointing down represent down-regulation and arrowheads pointing up represent up-regulation). Continuous arrows represent established relationship between components of the pathway and intermittent arrows represent undirected relationship. Components of PAMP-triggered immunity (PTI) are depicted to the right of the diagram.
